Enzyme: 4,4'-dithiodibutanoate disulfide reductase
EC 1.8.1.20
Class: Oxidoreductases > Acting on a sulfur group of donors > With NAD+ or NADP+ as acceptor
Systematic name: 4-sulfanylbutanoate:NAD+ oxidoreductase

## Reaction
  2 4-sulfanylbutanoate + NAD+ = 4,4'-disulfanediyldibutanoate + NADH + H+

## Reactions in KEGG
  2 4-Sulfanylbutanoate + NAD+ <=> 4,4'-Disulfanediyldibutanoate + NADH + H+ (R11876)

## Substrates
  4-sulfanylbutanoate; NAD+

## Products
  4,4'-disulfanediyldibutanoate; NADH; H+

## Comment
  The enzyme, characterized from the bacterium Rhodococcus erythropolis MI2, contains an FMN cofator.

## Orthologs
  4,4'-dithiodibutanoate disulfide reductase (nox, K22347)

## History
  EC 1.8.1.20 created 2017

## References
  Khairy H et al. Biodegradation of the organic disulfide 4,4'-dithiodibutyric acid by Rhodococcus spp. Appl Environ Microbiol 81:8294-306 (2015) PMID:26407888
  Khairy H et al. The NADH:flavin oxidoreductase Nox from Rhodococcus erythropolis MI2 is the key enzyme of 4,4'-dithiodibutyric acid degradation. Lett Appl Microbiol 63:434-441 (2016) PMID:27564089
